Caption: Endometrial-related COVID-19 pathogenesis. The 17 genes (all up-regulated in affected endometria) involved in this pathway after KEGG functional annotation are colored in red, with color intensity corresponding to the fold change value. Diagram obtained from KEGG database and colored using ‘KEGG Mapper – Color’, available at https://www.genome.jp/kegg/mapper/color.html
Paper: Endometrial gene expression differences in women with coronavirus disease 2019. Lucía de Miguel-Gómez, et al. Fertil Steril. 2022 Dec;118(6):1159-1169. PMC9624514, SF2
Pathway figure: Endometrial gene expression differences in women with coronavirus disease 2019
